cob(II)yrinate a,c -diamide biosynthesis II (late cobalt incorporation) (PWY-7376)

Organism: Pseudomonas aeruginosa PAO1
Source: PAMDB

Proteins
uroporphyrin-III C-methyltransferase S-adenosyl-L-methionine:uroporphyrinogen III (cobA, PA1778); precorrin-2 methyltransferase CobI (cobI, PA2904); Siroheme synthase (cysG, PA2611); precorrin-6y-dependent methyltransferase CobL (cobL, PA2907); cobalamin biosynthetic protein CobN (cobN, PA2944); deacetylase of acs and cheY, regulates chemotaxis (cobB, PA1273); precorrin isomerase CobH (cobH, PA2905); precorrin-3 methylase (cobM, PA2948); precorrin-3 methylase CobJ (cobJ, PA2903); NirE (nirE, PA0510)

Metabolites
Hydrogen ion; ATP; ADP; Water; NADH; NADPH; Co2+; NAD+; Oxygen; NADP+; phosphate; Carbon dioxide; acetate; L-glutamate; L-Glutamine; S-Adenosylmethionine; S-Adenosylhomocysteine; precorrin-5; precorrin-6B; precorrin-8x; precorrin-6A; precorrin-4; precorrin-7; hydrogenobyrinate; cob(II)yrinate a,c-diamide; precorrin-1; precorrin-3B; precorrin-3A; hydrogenobyrinate a,c-diamide; precorrin-2; uroporphyrinogen-III